cucurbitacin I
Danio rerio, Comparative Toxicogenomics Database, MeSH C038106

Effects on cell and tissue processes:
- cucurbitacin I affects heart morphogenesis, in Heart (PMID 36280156)
- cucurbitacin I results in increased positive regulation of heart rate, in Heart (PMID 36280156)
